Type: protein
Organism: Homo sapiens

Curated causal relations that act on it:
1. PTH1R (Parathyroid hormone/parathyroid hormone-related peptide receptor) down-regulates the quantity of [this protein] (indirect).
  Evidence (PMID 28363951): PTH inhibits reabsorption of phosphate from the glomerular filtrate in RPT by decreasing the abundance of sodium-phosphate co-transporters NPT2a and NPT2c on the apical membrane, thus enhancing renal phosphate excretion

Regulated entity: SLC34A1
Identifier: Q06495
Protein name: Sodium-dependent phosphate transport protein 2A